# References for The Plant Thionine (PT) Family (TC 1.C.44)

Broekaert, W.F., B.P.A. Cammue, M.F.C. De Bolle, K. Thevissen, G.W. De Samblanx and R.W. Osborn (1997). Antimicrobial peptides from plants. Crit. Rev. Plant. Sci. 16: 297-323.
Garcia-Olmedo, F., A. Molina, J.M. Alamillo and P. Rodriguez-Palenzuela (1998). Plant defense peptides. Biopolymers. 479-491.